Pathway figure: Signal transduction pathways operating in hippocampal synaptic plasticity
Paper: The Mitogen-Activated Protein Kinase Cascade Couples PKA and PKC to cAMP Response Element Binding Protein Phosphorylation in Area CA1 of Hippocampus. Erik D. Roberson, et al. J Neurosci. 1999 Jun 1;19(11):4337-4348. PMC6782591, Fig. 9

Caption: Signal transduction pathways operating in hippocampal synaptic plasticity. This schematic diagram, which places components postsynaptically for the convenience of presentation, diagrams several of the signal transduction pathways documented as operating in hippocampal area CA1. Although a static diagram is presented, it should be kept in mind that the effects that are described can be divided into two broad temporal categories: (1) short-term effects caused by second messenger-dependent protein kinase activation and (2) longer-term effects caused by the generation of persistently activated second messenger-independent forms of PKC and CaMKII, such as occurs in LTP. Although all of the ultimate effectors of these various pathways are not known, nor have the genes downstream of CREB been identified, several candidate categories are documented, e.g., glutamate receptors, K+ channels, and cell surface molecules. As indicated, multiple receptor subtypes are coupled to a variety of downstream kinases, and the kinase cascades may interact extensively with each other. In many cases the interactions may serve as a signal amplification mechanism, as multiple upstream regulators converge on final common effectors such as MAPK and CREB. The convergence on final common effectors has an interesting implication: the capacity of multiple cascades to elicit the activation of the same downstream effectors may provide strong stimuli with a fail-safe mechanism wherein the failure of one pathway may be compensated for by the functionally redundant pathway. Finally, signal amplification may not be limited to the simultaneous activation of two pathways. Because termination of kinase activation is not instantaneous, temporally spaced stimuli may serve to amplify each other, allowing for temporal integration. A/K, AMPA/KA receptors; CaM, calmodulin; DAR, dopamine receptor D1/D5; βAR, β-adrenergic receptor;mGLUR, metabotropic glutamate receptor;mAChR, muscarinic acetylcholine receptor;PLC, phospholipase C; AC, adenylyl cyclase; DAG, diacylglycerol; PKC, persistently or transiently activated PKC; RSK2, ribosomal S6 kinase, also known as CREB kinase ();CaMKII/IV, CaMKII or CaMKIV, which also have been implicated in the CREB-mediated regulation of gene expression in the hippocampus ().
